MNXR180434: Average DGDG Lipid

Reaction: 2 UDP-alpha-D-galactose + 2 d + sn-glycerol 3-phosphate + H2O = 2,3-Di-O-acyl-1-O-(6-O-alpha-D-galactosyl-beta-D-galactosyl)-D- glycerol + 2 Uracil Diphosphate + 2 CoA + phosphate
Not balanced or not checked.
Compounds:
- UDP-alpha-D-galactose (MNXM1104754; chebi:66914), C15H22N2O17P2, charge -2, SMILES O=C1C=CN([C@@H]2O[C@H](COP(=O)([O-])OP(=O)([O-])O[C@H]3O[C@H](CO)[C@H](O)[C@H](O)[C@H]3O)[C@@H](O)[C@H]2O)C(=O)N1
- d (MNXM507442; seedM:cpd29957)
- sn-glycerol 3-phosphate (MNXM66; chebi:57597), C3H7O6P, charge -2, SMILES O=P([O-])([O-])OC[C@H](O)CO
- H2O (WATER; mnx:WATER), H2O, charge 0, SMILES [H]O[H]
- 2,3-Di-O-acyl-1-O-(6-O-alpha-D-galactosyl-beta-D-galactosyl)-D- glycerol (MNXM34411; seedM:cpd12633), C17H26O15*2, charge 0, SMILES [*]C(=O)OC[C@H](CO[C@@H]1O[C@H](CO[C@H]2O[C@H](CO)[C@H](O)[C@H](O)[C@H]2O)[C@H](O)[C@H](O)[C@H]1O)OC([*])=O
- Uracil Diphosphate (MNXM722397; seedM:cpd30012)
- CoA (MNXM727276; chebi:57287), C21H32N7O16P3S, charge -4, SMILES CC(C)(COP(=O)([O-])OP(=O)([O-])OC[C@H]1O[C@@H](N2C=NC3=C2N=CN=C3N)[C@H](O)[C@@H]1OP(=O)([O-])[O-])[C@@H](O)C(=O)NCCC(=O)NCCS
- phosphate (MNXM9; chebi:43474), HO4P, charge -2, SMILES [H]OP(=O)([O-])[O-]
EC numbers: 2.3.1.15 (glycerol-3-phosphate 1-O-acyltransferase); 2.3.1.51 (1-acylglycerol-3-phosphate O-acyltransferase); 2.4.1.184 (galactolipid galactosyltransferase); 2.4.1.46 (monogalactosyldiacylglycerol synthase); 3.1.3.4 (phosphatidate phosphatase)

The same reaction in each source database:
- ModelSEED rxn33923 (Average DGDG Lipid; JM_Cre_221): H2O + 2 UDP-galactose + Glycerol-3-phosphate + 2 d = Phosphate + 2 CoA + 2,3-Di-O-acyl-1-O-(6-O-alpha-D-galactosyl-beta-D-galactosyl)-D- glycerol + 2 Uracil Diphosphate
